Nogo-B receptor (gene NUS1, UniProt Q96E22, HMDBP09222, locus 6q22.1); also called NgBR, Nuclear undecaprenyl pyrophosphate synthase 1 homolog

Organism: Homo sapiens
Type: enzyme
EC: 2.5.1.87
Location: Membrane; Single-pass type I membrane protein (Potential)
General function: Involved in transferase activity, transferring alkyl or aryl (other than methyl) groups
Specific function: Acts as a specific receptor for the N-terminus of Nogo- B, a neural and cardiovascular regulator. Able to regulate vascular remodeling and angiogenesis. Its similarity with UPP synthase proteins suggests that it may act as a scaffold for the binding of isoprenyl lipids and/or prenylated proteins
Domains: Prenyltransf (PF01255)

Associated metabolites
Undecaprenyl diphosphate

Gene Ontology
Function: transferase activity, transferring alkyl or aryl (other than methyl) groups; transferase activity; catalytic activity

References
PMID 14574404, PMID 15489334, PMID 9294218, PMID 16835300